ModelSEED biochemistry: EC 5.1.2

18 reactions.

rxn03914 | R05642 | cis-4-(1'-Hydroxynaphth-2'-yl)-2-oxobut-3-enoate => 2-Hydroxy-2H-benzo[h]chromene-2-carboxylate | EC 5.1.2.-; KEGG R05642
rxn23623 | all-trans-3-hydroxyretinol epimerase | 3R-all-trans-3-hydroxyretinol-RBPs <=> 3S-all-trans-3-hydroxyretinol-RBPs | EC 5.1.2.-; MetaCyc RXN-13366
rxn26300 | RXN0-5285.c | L-idarate <=> Glucarate | EC 5.1.2.-; dG'0 0.0 +/- 0.0 kcal/mol (eQuilibrator); MetaCyc RXN0-5285; Rhea 35619, 35620, 35621, 35622
rxn45656 | 4-hydroxymandelonitrile racemase | (S)-4-Hydroxymandelonitrile <=> (R)-4-hydroxymandelonitrile | EC 5.1.2.-; dG'0 0.0 +/- 0.0 kcal/mol (eQuilibrator); MetaCyc RXN-13599
rxn01057 | lactate racemase | L-Lactate <=> D-Lactate | EC 5.1.2.1; dG'0 0.0 +/- 0.7 kcal/mol (Group contribution); KEGG R01450; MetaCyc LACTATE-RACEMASE-RXN, RXN-22603; BiGG LacR; Rhea 10960, 10961, 10962, 10963; also called hydroxyacid racemase; lactateracemase; lactic acid racemase; lacticoracemase
rxn02688 | mandelate racemase | (S)-Mandelate <=> (R)-Mandelate | EC 5.1.2.2; dG'0 0.0 +/- 0.0 kcal/mol (eQuilibrator); KEGG R03791; MetaCyc MANDELATE-RACEMASE-RXN; Rhea 13945, 13946, 13947, 13948
rxn02904 | (S)-4-Hydroxymandelate racemase | (S)-4-Hydroxymandelate <=> (R)-4-Hydroxymandelate | EC 5.1.2.2; dG'0 0.0 +/- 0.0 kcal/mol (eQuilibrator); KEGG R04161; MetaCyc HYDROXY-MANDELATE-RACEMASE-RXN; also called hydroxymandelate racemase
rxn02345 | (S)-3-Hydroxybutanoyl-CoA 3-epimerase | (S)-3-Hydroxybutyryl-CoA <=> (R)-3-Hydroxybutanoyl-CoA | EC 5.1.2.3; dG'0 -2.9 +/- 2.0 kcal/mol (dGPredictor); KEGG R03276; Rhea 21760, 21761, 21762, 21763
rxn06778 | (S)-3-Hydroxycapryloyl-CoA 3-epimerase | (S)-3-Hydroxycapryloyl-CoA <=> (R)-3-Hydroxycapryloyl-CoA | EC 5.1.2.3; not balanced as written (CPDFORMERROR)
rxn20483 | 3-hydroxybutyryl-CoA epimerase | D-3-HYDROXYACYL-COA <=> L-3-HYDROXYACYL-COA | EC 5.1.2.3; MetaCyc OHBUTYRYL-COA-EPIM-RXN
rxn20486 | 3-hydroxybutyryl-CoA epimerase | D-3-HYDROXYACYL-COA <=> L-3-HYDROXYACYL-COA | EC 5.1.2.3; MetaCyc OHBUTYRYL-COA-EPIM-RXN; obsolete duplicate of rxn20483
rxn35680 | 3-hydroxyacyl-CoA epimerase | (S)-3-Hydroxybutyryl-CoA <=> 3-Hydroxybutanoyl-CoA | EC 5.1.2.3; dG'0 2.0 +/- 0.5 kcal/mol (eQuilibrator); MetaCyc 5.1.2.3-RXN; also called 3-hydroxybutanoyl-CoA 3-epimerase; 3-hydroxybutyryl coenzyme A epimerase; 3-hydroxybutyryl-CoA epimerase
rxn02115 | (R)-Acetoin racemase | ACTN <=> (S)-Acetoin | EC 5.1.2.4; KEGG R02949; MetaCyc ACETOIN-RACEMASE-RXN; also called acetoin racemase; acetylmethylcarbinol racemase
rxn39374 | (R)-Acetoin racemase | (R)-Acetoin <=> ACTN | EC 5.1.2.4; dG'0 0.0 +/- 1.0 kcal/mol (Group contribution); KEGG R02949; MetaCyc ACETOIN-RACEMASE-RXN; Rhea 12092, 12093, 12094, 12095
rxn01848 | (R,R)-Tartrate epimerase | Tartrate <=> meso-Tartrate | EC 5.1.2.5; dG'0 -2.5 +/- 0.5 kcal/mol (eQuilibrator); KEGG R02546; MetaCyc TARTRATE-EPIMERASE-RXN; Rhea 22212, 22213, 22214, 22215; also called tartaric racemase; tartrate epimerase
rxn43045 | unnamed reaction | (nothing) => Tartrate | EC 5.1.2.5; dG'0 -239.0 +/- 0.9 kcal/mol (Group contribution); MetaCyc TARTRATE-EPIMERASE-RXN; not balanced as written (MI:C:-4/H:-4/O:-6|CI:2)
rxn01665 | (1R,2S)-1-Hydroxypropane-1,2,3-tricarboxylate 1-epimerase | D-threo-Isocitric acid <=> D-erythro-Isocitric acid | EC 5.1.2.6; dG'0 0.0 +/- 0.0 kcal/mol (eQuilibrator); KEGG R02318; MetaCyc ISOCITRATE-EPIMERASE-RXN; Rhea 10820, 10821, 10822, 10823; also called isocitrate epimerase
rxn44602 | unnamed reaction | D-Tagaturonate <=> FRUCTURONATE | EC 5.1.2.7; dG'0 0.6 +/- 0.3 kcal/mol (eQuilibrator); MetaCyc RXN-14362; Rhea 51656, 51657, 51658, 51659